4-(hydroxymethyl)benzenesulfonate:NAD+ oxidoreductase
KEGG reaction R05271

Equation
4-Sulfobenzyl alcohol + NAD+ <=> 4-Sulfobenzaldehyde + NADH + H+

Compounds
  NAD+ (C00003, C21H28N7O14P2)
  NADH (C00004, C21H29N7O14P2)
  H+ (C00080, H)
  4-Sulfobenzyl alcohol (C06678, C7H8O4S)
  4-Sulfobenzaldehyde (C06679, C7H6O4S)

Substrate-product pairs
  NAD+ / NADH (RC00001)
  4-Sulfobenzyl alcohol / 4-Sulfobenzaldehyde (RC00116)

Pathways
  Toluene degradation (map00623)
  Microbial metabolism in diverse environments (map01120)
  Degradation of aromatic compounds (map01220)

Enzymes
  4-(hydroxymethyl)benzenesulfonate dehydrogenase (EC 1.1.1.257)

Orthologs
  4-(hydroxymethyl)benzenesulfonate dehydrogenase (tsaD1, K19629)

Cross-references
  RHEA: 24415
